Apobec1 (MGI:MGI:103298)
GO-CAM causal activity model. Organism: Mus musculus.

Annotated activities:
- Apobec1 has cytidine deaminase activity [sequence orthology: GO_REF:0000008]
- Apobec1 has mRNA 3'-UTR AU-rich region binding; input Ptgs2 [direct assay: PMID 15480992]
- Apobec1 acts causally upstream of or within regulation of cell population proliferation (occurs in small intestine) [genetic interaction: PMID 17875695]
- Apobec1 acts causally upstream of or within cytidine to uridine editing (input Apob) [genetic interaction: PMID 24916387]
- Apobec1 acts causally upstream of or within triglyceride metabolic process [genetic interaction: PMID 9240444]
- Apobec1 acts causally upstream of or within response to gamma radiation (occurs in intestine) [mutant phenotype: PMID 15480992]
- Apobec1 acts causally upstream of or within lipoprotein biosynthetic process (occurs in hepatocyte) [genetic interaction: PMID 13130124]
- Apobec1 acts causally upstream of or within cytidine to uridine editing [mutant phenotype: PMID 8692961]
- Apobec1 acts causally upstream of or within mRNA stabilization [direct assay: PMID 15480992]
- Apobec1 acts causally upstream of or within lipoprotein transport (occurs in hepatocyte) [genetic interaction: PMID 13130124]
- Apobec1 acts causally upstream of or within mRNA modification [mutant phenotype: PMID 8692961]
- Apobec1 acts causally upstream of or within lipoprotein metabolic process [mutant phenotype: PMID 8692961]
- Apobec1 acts causally upstream of or within negative regulation of triglyceride metabolic process [genetic interaction: PMID 9240444]
- Apobec1 has protein binding; input Rbm47 [physical interaction: PMID 24916387]